One subsystem of Escherichia coli str. B substr. BL21(DE3) (BioModels MODEL2408040002), a genome-scale metabolic model of Escherichia coli: 9 reactions and 7 genes.
The model assigns no subsystems; reactions are grouped by the KEGG pathway of their KEGG reaction, so a group may be only a fragment of its pathway.

1. Biotin sulfoxide reductase, EC 1.-.-.-
   D-biotin d-sulfoxide + H+ + NADPH -> Biotin + H2O + NADP+  (cytosol)
   Genes: bisC [ECD_03401]
   Rhea 30535, 30536; KEGG R10127; MetaNetX MNXR96326

2. 3-Oxo-pimeloyl-[ACP] methyl ester dehydratase, EC 4.2.1.59
   3-Hydroxypimeloyl-[acyl-carrier protein] methyl ester -> Enoylpimeloyl-[acyl-carrier protein] methyl ester + H2O  (cytosol)
   Genes: fabZ [ECD_00178]
   KEGG R10121; MetaNetX MNXR102206

3. Enoylpimeloyl-[ACP] methyl ester reductase, EC 1.3.1.10
   Enoylpimeloyl-[acyl-carrier protein] methyl ester + H+ + NADPH -> NADP+ + Pimeloyl-[acyl-carrier protein] methyl ester  (cytosol)
   Genes: fabI [ECD_01265]
   KEGG R10122; MetaNetX MNXR97945

4. Pimeloyl-[ACP] methyl ester esterase, EC 3.1.1.85
   H2O + Pimeloyl-[acyl-carrier protein] methyl ester -> Methanol + Pimeloyl-[acyl-carrier protein]  (cytosol)
   Genes: bioH [ECD_03264]
   KEGG R09725; MetaNetX MNXR103041

5. 8-amino-7-oxononanoate synthase, EC 2.3.1.47
   L-Alanine + Pimeloyl-[acyl-carrier protein] -> 8-Amino-7-oxononanoate + Acyl carrier protein + CO2  (cytosol)
   Genes: bioF [ECD_00743]
   KEGG R10124; MetaNetX MNXR95855

6. Adenosylmethionine-8-amino-7-oxononanoate transaminase, EC 2.6.1.62
   8-Amino-7-oxononanoate + S-Adenosyl-L-methionine <-> S-Adenosyl-4-methylthio-2-oxobutanoate + 7,8-Diaminononanoate  (cytosol)
   Genes: bioA [ECD_00741]
   Rhea 16861, 16862; KEGG R03231; MetaNetX MNXR95806

7. Dethiobiotin synthase, EC 6.3.3.3
   ATP + CO2 + 7,8-Diaminononanoate -> ADP + Dethiobiotin + 3 H+ + Phosphate  (cytosol)
   Genes: bioD [ECD_00745]
   Rhea 15805, 15806; KEGG R03182; MetaNetX MNXR97180

8. 3-Oxo-glutaryl-[ACP] methyl ester dehydratase, EC 4.2.1.59
   3-Hydroxyglutaryl-[acyl-carrier protein] methyl ester -> Enoylglutaryl-[acyl-carrier protein] methyl ester + H2O  (cytosol)
   Genes: fabZ [ECD_00178]
   KEGG R10117; MetaNetX MNXR102159

9. Enoylglutaryl-[ACP] methyl ester reductase, EC 1.3.1.10
   Enoylglutaryl-[acyl-carrier protein] methyl ester + H+ + NADPH -> Glutaryl-[acyl-carrier protein] methyl ester + NADP+  (cytosol)
   Genes: fabI [ECD_01265]
   KEGG R10118; MetaNetX MNXR97906

Subsystem: Biotin metabolism